# tetrapyrrole biosynthesis II (from glycine) (PWY-5189)

Organism: Pseudomonas aeruginosa PAO1
Source: PAMDB

## Proteins
Delta-aminolevulinic acid dehydratase (hemB, PA5243); Porphobilinogen deaminase (hemC, PA5260); Uroporphyrinogen-III synthase (hemD, PA5259)

## Metabolites
uroporphyrinogen-III; ammonium; hydroxymethylbilane; H2O; porphobilinogen; succinyl-CoA; glycine; H+; CO2; coenzyme+A; 5-amino-levulinate